Pathway figure: PPI network of DEGs
Paper: Identification of a novel regulatory pathway for PPARα by RNA-seq characterization of the endothelial cell lipid peroxidative injury transcriptome. Fangfang Dou, et al. Open Biol. 2019 Dec;9(12):190141. PMC6936254, F2
Possible Homo sapiens genes, matched automatically to the figure's text: ASAH2, ENAM, SMAD1, EEF1A2, HLA-DRA, PMEL, JUP, DISP2, PLA2G4C, CD4, IL20RB, LIPG, TUBB2A, TFPI, MMRN1, TXLNB, CYP2U1, GPR17, RELN, FGA, CSF2, MAPT, MDK, APLN, PTGIS, NES, MCAM, CD34, PDE4B, KDR, HOXB3, ANGPT4, BGN, NOX4, MMP10, DHRS3, ARNT, HEY1, NCF2, ASNS, JAG2, FAM131B, GSDMB, KCNK3, CHAC1, HLA-B, KCND1, GIMAP4, CACNA1A, CD177, NTNG2
Possible Mus musculus genes, matched automatically to the figure's text: Asah2, Enam, Smad1, Eef1a2, Pmel, Jup, Disp2, Pla2g4c, Cd4, Il20rb, Lipg, Tubb2a, Tfpi, Mmrn1, Txlnb, Cyp2u1, Gpr17, Reln, Fga, Csf2, Mapt, Mdk, Apln, Ptgis, Nes, Mcam, Cd34, Cle, Pde4b, Kdr, Hoxb3, Angpt4, Bgn, Nox4, Mmp10, Dhrs3, Arnt, Hey1, Ncf2, Asns, Jag2, Fam131b, Kcnk3, Chac1, Kcnd1, Gimap4, Cacna1a, Cd177, Ntng2

Caption: PPI network of DEGs. Red nodes represent DEGs upregulated in the model group, while green nodes represent DEGs downregulated in the model group. The colour shade of a red node is positively correlated with the degree of this node; the darker the colour is, the higher the expression of upregulational DEGs is.
